PLEKHA7: pathway-derived functional interactions
Reactome functional interaction network. Organism: Homo sapiens.

- PLEKHA7 acts on [activation] CAMSAP3.
- PLEKHA7 is acted on by [activation] CDH1, CTNNA1, CTNNB1, CTNND1.